L-threonine degradation III (to methylglyoxal)

Organism: Escherichia coli K-12 MG1655
Source: EcoCyc 27.1

Identifier: THRDLCTCAT-PWY
Pathway class: Threonine Degradation
Part of: superpathway of L-threonine metabolism
Linked pathways: methylglyoxal -> superpathway of methylglyoxal degradation
Evidence: experimental
References: PMID 355220, 4292865, 6413491

Summary:
General Background

Microorganisms and mammals share two of the major, initial routes for threonine degradation. In the first route threonine is catabolized by catabolic threonine dehydratase (EC 4.3.1.19) to ammonia and 2-oxobutanoate. A biosynthetic version of this enzyme also occurs (see threonine deaminase) [PMID 13405870]. In the second route threonine is catabolized by threonine dehydrogenase (EC 1.1.1.103) to form 2-amino-3-oxobutanoate, which is mainly cleaved by 2-amino-3-ketobutyrate CoA ligase, forming glycine and acetyl-CoA. The 2-amino-3-oxobutanoate can also be spontaneously converted to aminoacetone, which may be further metabolized to methylglyoxal (see L-threonine degradation III (to methylglyoxal)). A third route has been demonstrated in several bacteria and fungi. This route is based on the enzyme low-specificity L-threonine aldolase (EC 4.1.2.5), which cleaves threonine directly into glycine and acetaldehyde.

Escherichia coli has been shown to assimilate nitrogen from some (but not all) amino acids, as well as agmatine, γ-aminobutyrate and the polyamines putrescine and spermidine. These nitrogen sources are used to generate glutamate and glutamine, the major intracellular nitrogen donors. Some nitrogen sources, such as aspartate, can generate glutamate by transamination (see aspartate aminotransferase). Others, such as proline and arginine, produce glutamate as end products (glutamate generating amino acids) (see proline degradation and L-arginine degradation II (AST pathway)). Other nitrogen sources, such as serine, require ammonia production for glutamate synthesis (ammonia generating amino acids) (see L-serine degradation). Ammonia generation is required for glutamine synthesis (see L-glutamine biosynthesis I).

In E. coli a low intracellular level of ammonia results in low intracellular glutamine and induction of the nitrogen-regulated (Ntr) response that involves response regulators DNA-binding transcriptional dual regulator NtrC and protein histidine kinase NtrB. The Ntr response functions in ammonia assimilation, nitrogen scavenging and metabolic coordination.

E. coli has three systems that can transport threonine: SstT DAACS transporter [PMID 12097162], branched chain amino acid / phenylalanine ABC transporter [PMID 4583203], and threonine/serine:H+ symporter TdcC [PMID 2115866]. Although E. coli can use threonine, glycine, or serine as a nitrogen source, efficient serine or threonine utilization requires amino acid supplementation. Leucine supplementation is required for the use of threonine as a nitrogen source in pathways utilizing threonine dehydrogenase (TDH) which is induced by leucine [PMID 334738] (see L-threonine degradation II and L-threonine degradation III (to methylglyoxal)). TDH is is a major route for threonine degradation in E. coli. A minor pathway is shown in L-threonine degradation IV and an anaerobic pathway is shown in L-threonine degradation I.

Reviews: Reitzer, L. (2005) "Catabolism of Amino Acids and Related Compounds" EcoSal 3.4.7 and [PMID 12730324]

About This Pathway

threonine dehydrogenase (TDH) catalyzes the NAD+-dependent oxidation of threonine to 2-amino-3-oxobutanoate which is typically converted by 2-amino-3-ketobutyrate CoA ligase into glycine and acetyl-CoA (see L-threonine degradation II). However, it has been shown that 2-amino-3-oxobutanoate can also be non-enzymatically decarboxylated to aminoacetone. In E. coli, a mutant that overproduced TDH utilized threonine as the sole carbon source and excreted glycine and aminoacetone into the medium. Crude extracts of this mutant catalyzed a quantitative conversion of threonine to glycine and aminoacetone [PMID 6413491].

In E. coli the subsequent metabolism of aminoacetone remains unclear. In eukaryotic cells aminoacetone is oxidized to toxic methylglyoxal by semicarbazide-sensitive, Cu2+-dependent amine oxidases in a reaction yielding methylglyoxal, hydrogen peroxide and ammonia [PMID 6833209, 8920635, 11559049]. However, E. coli contains a periplasmic copper-containing amine oxidase encoded by tynA that could hypothetically convert aminoacetone to methylglyoxal as predicted in this pathway. Another possible route for aminoacetone metabolism was suggested by [PMID 3920199] who characterized an E. coli enzyme that stereospecifically and reversibly catalyzed the reduction of aminoacetone to D-1-amino-2-propanol (see L-1,2-propanediol dehydrogenase / glycerol dehydrogenase). Methylglyoxal is toxic to E. coli [PMID 15489434], although it can be degraded as shown in the pathway link.

Older literature reporting on the metabolism of aminoacetone in other microorganisms may also be relevant to E. coli. Aminoacetone was first isolated and identified in the supernatant from washed cell suspensions of Staphylococcus aureus incubated with threonine [PMID 13820014]. Subsequent reports were summarized by [PMID 4292865] who concluded that a number of microorganisms can metabolize aminoacetone via methylglyoxal. In a species of Arthrobacter, aminoacetone in the growth medium was shown to be oxidatively deaminated to methylglyoxal by a putative amine oxidase [PMID 5721463]. The conversion of aminoacetone to methylglyoxal has also been suggested to occur in Serratia marcescens although it was not experimentally demonstrated [PMID 355220]. In cell-free extracts of a strain of Bacillus subtilis grown on nutrient broth, aminoacetone was formed from threonine and was alternatively transaminated to methylglyoxal or reduced to 1-aminopropan-2-ol [PMID 4986871]. In threonine-grown Bacillus subtilis, data suggested that aminoacetone was reduced to 1-aminopropan-2-ol by a distinct aminoacetone NADH reductase [PMID 4292837, 4334917]. A Pseudomonas species utilized aminoacetone in a pathway involving its metabolism to L-1-aminopropan-2-ol by L-1-aminopropan-2-ol-NAD(P) oxidoreductase, with subsequent reactions converting the latter compound to propionate [PMID 4362743].

Steps:
1. L-threonine + NAD+ => L-2-amino-3-oxobutanoate + NADH + H+ (EC 1.1.1.103; THREODEHYD-RXN)
   part of the overall reaction L-threonine + NAD+ => aminoacetone + CO2 + NADH
   enzyme: L-threonine dehydrogenase, encoded by yiaY (b3589); Km 1-butanol 8.02 µM, ethanol 222.5 µM, L-threonine 11.29 µM; evidence: experimental, PMID 24651643
   enzyme: threonine dehydrogenase, encoded by tdh (b3616); cofactors: Fe2+, Zn2+; activated by Mn2+, Cd2+; inhibited by Ag2+, 5,5'-dithio-bis-2-nitrobenzoate, 2-mercaptoethanol, cyclohexane-1,2-dione, phenylglyoxal, 2,3-pentane-dione, Cu2+, Be2+, Hg2+, p-mercuribenzoate, diacetyl, Ni2+; Km L-threonine 6500 µM, NAD+ 270 µM; kcat L-threonine 88 /s; evidence: experimental, PMID 6780553, 22411989. Note: The enzyme was specific for NAD+ although it could also utilize several analogs of NAD+. NADP+ was inactive as a cofactor [PMID 6780553].
2. L-2-amino-3-oxobutanoate + H+ => aminoacetone + CO2 (THREOSPON-RXN; spontaneous)
   part of the overall reaction L-threonine + NAD+ => aminoacetone + CO2 + NADH
   enzyme: L-threonine dehydrogenase, encoded by yiaY (b3589); Km 1-butanol 8.02 µM, ethanol 222.5 µM, L-threonine 11.29 µM; evidence: experimental, PMID 24651643
   enzyme: threonine dehydrogenase, encoded by tdh (b3616); cofactors: Fe2+, Zn2+; activated by Mn2+, Cd2+; inhibited by Ag2+, 5,5'-dithio-bis-2-nitrobenzoate, 2-mercaptoethanol, cyclohexane-1,2-dione, phenylglyoxal, 2,3-pentane-dione, Cu2+, Be2+, Hg2+, p-mercuribenzoate, diacetyl, Ni2+; Km L-threonine 6500 µM, NAD+ 270 µM; kcat L-threonine 88 /s; evidence: experimental, PMID 6780553, 22411989. Note: The enzyme was specific for NAD+ although it could also utilize several analogs of NAD+. NADP+ was inactive as a cofactor [PMID 6780553].
3. aminoacetone + H2O + oxygen => methylglyoxal + ammonium + hydrogen peroxide (EC 1.4.3.21; AMACETOXID-RXN; location: periplasmic space (sensu Gram-negative Bacteria))
   enzyme: aminoacetone oxidase, encoded by tynA (b1386); evidence: author statement, PMID 4292865. Note: An early review described aminoacetone metabolism in Bacillus subtilis and Pseudomonas species and noted that "Preliminary results suggest that a number of microorganisms other than those mentioned here are capable of metabolizing aminoacetone by way of methylglyoxal." [PMID 4292865]. However, further description is lacking [PMID 6093685].

Genes (3): yiaY, tdh, tynA
